MNXR174138: UDP-galactose:ceramide galactosyltransferase

Reaction: UDP (MNXM1102128) + 1-BETA-D-GALACTOSYL-2-2-HYDROXYACYLS (MNXM343347) = UDP-alpha-D-galactose (MNXM1104754) + a 2-(2-hydroxyacyl)sphingosine (MNXM729917)
Not balanced or not checked.
Compounds:
- UDP (MNXM1102128; chebi:58223), C9H11N2O12P2, charge -3, SMILES O=C1C=CN([C@@H]2O[C@H](COP(=O)([O-])OP(=O)([O-])[O-])[C@@H](O)[C@H]2O)C(=O)N1
- 1-BETA-D-GALACTOSYL-2-2-HYDROXYACYLS (MNXM343347; seedM:cpd21773), C26H48NO9*, charge 0, SMILES [*]C(O)C(=O)NC(CO[C@@H]1O[C@H](CO)[C@H](O)[C@H](O)[C@H]1O)C(O)/C=C/CCCCCCCCCCCCC
- UDP-alpha-D-galactose (MNXM1104754; chebi:66914), C15H22N2O17P2, charge -2, SMILES O=C1C=CN([C@@H]2O[C@H](COP(=O)([O-])OP(=O)([O-])O[C@H]3O[C@H](CO)[C@H](O)[C@H](O)[C@H]3O)[C@@H](O)[C@H]2O)C(=O)N1
- a 2-(2-hydroxyacyl)sphingosine (MNXM729917; metacycM:2-2-HYDROXYACYLSPHINGOSINE), C20H38NO4*, charge 0, SMILES [*]C(O)C(=O)N[C@@H](CO)C(O)/C=C/CCCCCCCCCCCCC
EC numbers: 2.4.1.45 (Transferred entry: 2.4.1.47); 2.4.1.47 (N-acylsphingosine galactosyltransferase)

The same reaction in each source database:
- ModelSEED rxn17599 (UDP-galactose:ceramide galactosyltransferase; 2-hydroxyacylsphingosine 1-beta-galactosyltransferase; 2.4.1.45-RXN.c; UDP-galactose:2-(2-hydroxyacyl)sphingosine 1-beta-D-galactosyl-transferase; UDP-galactose:2-2-hydroxyacylsphingosine galactosyltransferase; UDPgalactose-2-hydroxyacylsphingosine galactosyltransferase; uridine diphosphogalactose-2-hydroxyacylsphingosine galactosyltransferase): UDP-galactose + 2-2-HYDROXYACYLSPHINGOSINE = UDP + 1-BETA-D-GALACTOSYL-2-2-HYDROXYACYLS
- ModelSEED rxn43588: 2-2-HYDROXYACYLSPHINGOSINE + UDP-D-galactopyranose = UDP + 1-BETA-D-GALACTOSYL-2-2-HYDROXYACYLS
